Curated chemical-gene interactions, Comparative Toxicogenomics Database
Organism: Homo sapiens

The compound results in decreased expression of mRNA:
- ABCA1, NPC1L1, NR1H2, RARG, SCARB1, SREBF1, SREBF2 (PMID 16177187)

The compound results in decreased activity of protein:
- ABCB11 (PMID 24014644)
- NPC1L1 (PMID 28057006)

The compound results in increased activity of protein:
- HMGCR (PMID 17980884)

The compound results in decreased expression of:
- MIR221 (PMID 25517390)

Interactions in context:
- the compound inhibits the reaction [ABCB11 protein results in increased transport of Taurocholic Acid] (PMID 24014644)
- [Niacin co-treated with the compound co-treated with Simvastatin] results in increased expression of APOA1 protein (PMID 20152243)
- Niacin promotes the reaction [[Simvastatin co-treated with the compound] results in increased expression of APOA1 protein] (PMID 18420099)
- [Simvastatin co-treated with the compound] results in increased expression of APOA1 protein (PMID 18420099)
- [the compound co-treated with Simvastatin] results in decreased expression of CRP protein (PMID 20152243)
- [Simvastatin co-treated with the compound] promotes the reaction [Niacin results in decreased expression of CRP protein] (PMID 18420099)
- [Simvastatin co-treated with the compound] results in increased expression of HMGCR mRNA (PMID 17980884)
- [Simvastatin co-treated with the compound] results in increased expression of LDLR mRNA (PMID 17980884)
- NPC1L1 exon SNP results in decreased susceptibility to the compound (PMID 15679830)
- [Simvastatin co-treated with the compound] results in increased expression of PCSK9 mRNA (PMID 17980884)
- the compound binds to and results in decreased activity of PGR protein (PMID 25752796)
- [Orlistat co-treated with the compound] results in decreased activity of PLA2G7 protein (PMID 18513463)
- the compound inhibits the reaction [SLC10A1 protein results in increased uptake of Taurocholic Acid] (PMID 34079822)
- UGT1A1 protein results in increased glucuronidation of the compound (PMID 14977865)
- UGT1A3 protein results in increased glucuronidation of the compound (PMID 14977865)
- UGT2B15 protein results in increased glucuronidation of the compound (PMID 14977865)
- UGT2B7 protein results in increased glucuronidation of the compound (PMID 14977865)

Effects on cell and tissue processes:
- [the compound co-treated with Tretinoin] results in increased cell death, in Lung, Cell Line, Tumor (PMID 26498558)
- the compound inhibits the reaction [bisphenol A results in increased positive regulation of cholesterol import], in Caco-2 Cells (PMID 28057006)
- the compound results in decreased positive regulation of cholesterol import, in Caco-2 Cells (PMID 28057006)

Compound: Ezetimibe (MeSH D000069438)
